# Trametinib (USAN)
KEGG drug D10175

Properties
- Formula: C26H23FIN5O4
- Exact mass: 615.0779
- Mol weight: 615.39

Efficacy
- Antineoplastic, Mitogen-activated extracellular signal-regulated kinase (MEK) inhibitor

Targets
- MAP2K (MEK)

Pathways of the targets
- MAPK signaling pathway (hsa04010)
- ErbB signaling pathway (hsa04012)
- Ras signaling pathway (hsa04014)
- Pathways in cancer (hsa05200)

Class
- Antineoplastic
- DG03137  MEK inhibitor

Classification
- Anatomical Therapeutic Chemical (ATC) classification > L ANTINEOPLASTIC AND IMMUNOMODULATING AGENTS > L01 ANTINEOPLASTIC AGENTS > L01E PROTEIN KINASE INHIBITORS > L01EE Mitogen-activated protein kinase (MEK) inhibitors > L01EE01 Trametinib
- Drug groups > Antineoplastic > DG03137  MEK inhibitor > DG00723  Trametinib
- Target-based classification of drugs > Protein kinases > Serine/threonine kinases > STE group > MAP2K (MEK)

Comment
- ATC code: L01EE01
- Chemical structure group: DG00723
- Product (DG00723): D10176<JP/US>

Cross-references
- CAS: 871700-17-3
- PubChem: 135626893
- PDB-CCD: QOM[PDBj]
- LigandBox: D10175
